MNXR174247: yeast ribonuclease

Reaction: 3-Prime-Ribonucleoside-Monophosphates = RNA-Holder + H2O
Not balanced or not checked.
Compounds:
- 3-Prime-Ribonucleoside-Monophosphates (MNXM484541; seedM:cpd22057), C5H8O7P*, charge -2, SMILES [*][C@@H]1O[C@H](CO)[C@@H](OP(=O)([O-])[O-])[C@H]1O
- RNA-Holder (MNXM681160; seedM:cpd28041), C10H14O16P3*4, charge -3, SMILES [*]OP(=O)([O-])OC[C@H]1O[C@@H]([*])[C@H](O)[C@@H]1OP(=O)([O-])OC[C@H]1O[C@@H]([*])[C@H](O)[C@@H]1OP(=O)([O-])O[*]
- H2O (WATER; mnx:WATER), H2O, charge 0, SMILES [H]O[H]
EC numbers: 3.1.14.1 (yeast ribonuclease)

The same reaction in each source database:
- ModelSEED rxn17800 (yeast ribonuclease; 3.1.14.1-RXN.c): H2O + RNA-Holder = 3-Prime-Ribonucleoside-Monophosphates
